# 5'-3' exoribonuclease 2
KEGG ortholog K12619
Symbol: XRN2, RAT1
EC: 3.1.13.-

Pathways
Ribosome biogenesis in eukaryotes (map03008)
RNA degradation (map03018)

Functional classification
KEGG Orthology (KO) > Brite Hierarchies > Protein families: genetic information processing > Transcription machinery
KEGG Orthology (KO) > Brite Hierarchies > Protein families: genetic information processing > Messenger RNA biogenesis
KEGG Orthology (KO) > Brite Hierarchies > Protein families: genetic information processing > Ribosome biogenesis
KEGG Orthology (KO) > Brite Hierarchies > Protein families: genetic information processing > Transfer RNA biogenesis
Transcription machinery > Eukaryotic type > RNA polymerase II system > Other transcription-related factors > Transcription termination factor
Messenger RNA biogenesis > Eukaryotic type > mRNA degradation factors > 5'-3' decay > 5' exonucleases
Ribosome biogenesis > Eukaryotic type > Pre-60S particles > RNases
Transfer RNA biogenesis > Eukaryotic type > tRNA degradation factors > Rapid tRNA decay (RTD) pathway factors

Genes in model organisms
Homo sapiens (human): XRN2
Mus musculus (house mouse): Xrn2
Drosophila melanogaster (fruit fly): Rat1
Caenorhabditis elegans (nematode): xrn-2
Saccharomyces cerevisiae (budding yeast): RAT1
Arabidopsis thaliana (thale cress): XRN3, XRN2
Rattus norvegicus (rat): Xrn2
Danio rerio (zebrafish): xrn2
Schizosaccharomyces pombe (fission yeast): dhp1
Oryza sativa japonica (Japanese rice): 4324952, 4329368

References
Fang F et al. Rat1p and Rai1p function with the nuclear exosome in the processing and degradation of rRNA precursors. RNA 11:1571-8 (2005) doi:10.1261/rna.2900205
Kim M et al. The yeast Rat1 exonuclease promotes transcription termination by RNA polymerase II. Nature 432:517-22 (2004) doi:10.1038/nature03041
